MNXR187248: reaction in the MetaNetX namespace

Reaction: NAD(P) (MNXM137) + 4-hydroxypentanoyl-CoA (MNXM818743) = NAD(P)H (MNXM162231) + 4-oxopentanoyl-CoA (MNXM818742)
Not balanced or not checked.
Compounds:
- NAD(P) (MNXM137; metacycM:NAD-P-OR-NOP), C21H25N7O14P2*, charge -1, SMILES [*]O[C@@H]1[C@H](O)[C@@H](COP(=O)([O-])OP(=O)([O-])OC[C@H]2O[C@@H]([N+]3=CC=CC(C(N)=O)=C3)[C@H](O)[C@@H]2O)O[C@H]1N1C=NC2=C(N)N=CN=C21
- 4-hydroxypentanoyl-CoA (MNXM818743; chebi:231929), C26H40N7O18P3S, charge -4, SMILES CC(O)CCC(=O)SCCNC(=O)CCNC(=O)[C@H](O)C(C)(C)COP(=O)([O-])OP(=O)([O-])OC[C@H]1O[C@@H](N2C=NC3=C2N=CN=C3N)[C@H](O)[C@@H]1OP(=O)([O-])[O-]
- NAD(P)H (MNXM162231; metacycM:NADH-P-OR-NOP), C21H26N7O14P2*, charge -2, SMILES [*]O[C@@H]1[C@H](O)[C@@H](COP(=O)([O-])OP(=O)([O-])OC[C@H]2O[C@@H](N3C=CCC(C(N)=O)=C3)[C@H](O)[C@@H]2O)O[C@H]1N1C=NC2=C1N=CN=C2N
- 4-oxopentanoyl-CoA (MNXM818742; chebi:231927), C26H38N7O18P3S, charge -4, SMILES CC(=O)CCC(=O)SCCNC(=O)CCNC(=O)[C@H](O)C(C)(C)COP(=O)([O-])OP(=O)([O-])OC[C@H]1O[C@@H](N2C=NC3=C2N=CN=C3N)[C@H](O)[C@@H]1OP(=O)([O-])[O-]
EC numbers: 1.1.1.M44

The same reaction in each source database:
- MetaCyc RXN-19186: 4-hydroxypentanoyl-CoA + NAD(P)+ <= 4-oxopentanoyl-CoA + NAD(P)H + H+
- ModelSEED rxn47064: NAD-P-OR-NOP + 4-hydroxypentanoyl-CoA = H+ + NADH-P-OR-NOP + 4-oxopentanoyl-CoA
